enadoline
organism not stated, Comparative Toxicogenomics Database, MeSH C067110

Interactions in context:
- enadoline binds to and results in increased activity of OPRK1 protein (PMID 10602339, 11561074, 17702903)
